Sgms2, sphingomyelin synthase 2 (Rattus norvegicus)

Lipid-related gene in the LIPID MAPS Proteome Database (LMP013331). Gene ID 310849. UniProt Q4JM44.

Synonyms: spermatin; RGD1305778;
Alternate names: phosphatidylcholine:ceramide cholinephosphotransferase 2;
Map Location: 2q43
EC Number: 2.7.8.27
Catalytic Activity: A ceramide + a phosphatidylcholine = a sphingomyelin + a 1,2-diacyl-sn-glycerol.
Function: Sphingomyelin synthases synthesize the sphingolipid, sphingomyelin, through transfer of the phosphatidyl head group, phosphatidylcholine, on to the primary hydroxyl of ceramide. The reaction is bidirectional depending on the respective levels of the sphingolipid and ceramide. Plasma membrane SMS2 can also convert phosphatidylethanolamine (PE) to ceramide phosphatidylethanolamine (CPE). Major form in liver. Required for cell growth in certain cell types. Regulator of cell surface levels of ceramide, an important mediator of signal transduction and apoptosis. Regulation of sphingomyelin (SM) levels at the cell surface affects insulin sensitivity (By similarity)
Ptm: Palmitoylated on Cys-331, Cys-332, Cys-343 and Cys-348; which plays an important role in plasma membrane localization
Similarity: Belongs to the sphingomyelin synthase family
Subcellular Location: Cell membrane ; Multi-pass membrane protein . Golgi apparatus membrane ; Multi-pass membrane protein . Note=Predominantly plasma membrane, some in Golgi apparatus
Tissue Specificity: Expression restricted to late round spermatids and elongating spermatids but not detected in late elongate spermatids and Sertoli cells (at protein level)
KEGG pathways: Metabolic pathways; Sphingolipid metabolism
Reactome pathways: Metabolism; Metabolism of lipids and lipoproteins; Sphingolipid de novo biosynthesis; Sphingolipid metabolism
GO function: ceramide cholinephosphotransferase activity (IEA); kinase activity (IEA); sphingomyelin synthase activity (IEA)
GO process: sphingomyelin biosynthetic process (IEA)
GO component: integral component of Golgi membrane (IEA); integral component of cell outer membrane (IDA); integral component of plasma membrane (IEA)
Domains: Sphingomyelin synthase-like domain